Pathway figure: Comparison of the pathways responsible for the anti-apoptotic and pro-apoptotic effects of immune complexes containing oxidized LDL (oxLDL-IC) and malondialdehyde-modified LDL (MDA-LDL-IC)
Paper: The Pathogenic Role of the Adaptive Immune Response to Modified LDL in Diabetes. Gabriel Virella, et al. Front Endocrinol (Lausanne). 2012;3:76. PMC3375400, Figure 1
Text mining of the figure suggests these Homo sapiens genes: SYK, BAD, CD36, TLR2

Caption: Comparison of the pathways responsible for the anti-apoptotic and pro-apoptotic effects of immune complexes containing oxidized LDL (oxLDL-IC) and malondialdehyde-modified LDL (MDA-LDL-IC). OxLDL-IC activate cell proliferation pathways through Syk, a pathway that leads to activation of Akt and NFkB. The activation of Akt leads prevents the inactivation of anti-apototic gene products (Bcl-xL in the diagram). S1P-mediated activation of Akt and proliferation genes has been suggested by previously published data from our group (Hammad et al., ). This could result from the direct activation of SK1 by Syk, or as a consequence of the release of growth factors, upon ligation of the corresponding receptor, which activate S1k via PKC. As for the pro-apoptotic properties of MDA-LDL-IC, two possible pathways could be involved. One would result from the simultaneous activation of SK2 (whose phosphorylation is less stable than that of SK1) and S1PP. This would result in a reduced generation of S1P, and accumulation of ceramides, which in turn would inhibit anti-apoptotic genes (Bcl-2 in the diagram) and allow the activation of the pro-apoptotic intrinsic pathway. An alternative (and not exclusive) pathway to reach the same effect would involve the degradation of internalized MDA and release of highly charged phospholipids whose interaction with a CD36-TLR2 complex would activate the generation of ROS and increased cellular stress.
